putative AdoMet-dependent methyltransferase
KEGG ortholog K17462
Symbol: yrrT
EC: 2.1.1.-

Reactions catalysed
* S-Adenosyl-L-methionine <=> S-Adenosyl-L-homocysteine (R10404)

Pathways
* Cysteine and methionine metabolism (map00270)
* Metabolic pathways (map01100)
* Biosynthesis of amino acids (map01230)

Modules
* Cysteine biosynthesis, methionine => cysteine (M00609)

Genes in model organisms
* Bacillus subtilis subsp. subtilis 168: yrrT

Cross-references
* COG: COG0500

References
* Choi SY et al. The global regulator Spx functions in the control of organosulfur metabolism in Bacillus subtilis. J Bacteriol 188:5741-51 (2006) doi:10.1128/JB.00443-06
* Hullo MF et al. Conversion of methionine to cysteine in Bacillus subtilis and its regulation. J Bacteriol 189:187-97 (2007) doi:10.1128/JB.01273-06
